Organism: Homo sapiens

Ligands in cell-cell communication lists:
(-)-alpha-Narcotine: listed by MetaLinksDB; metabolite binding; score 900
(±)-alpha-Narcotine: listed by MetaLinksDB; metabolite binding; score 900
2-Ethylpyrazine: listed by MetaLinksDB; metabolite binding; score 900
AGT (Angiotensinogen): listed by NicheNet v1; predicted
APLN (Apelin): listed by NicheNet v1; predicted
Amygdalin: listed by MetaLinksDB; metabolite binding; score 900
Arbutin: listed by MetaLinksDB; metabolite binding; score 900
C5 (Complement C5): listed by NicheNet v1; predicted
CCL19 (C-C motif chemokine 19): listed by NicheNet v1; predicted
CCL20 (C-C motif chemokine 20): listed by NicheNet v1; predicted
CCL21 (C-C motif chemokine 21): listed by NicheNet v1; predicted
CCL25 (C-C motif chemokine 25): listed by NicheNet v1; predicted
CCL27 (C-C motif chemokine 27): listed by NicheNet v1; predicted
CCL28 (C-C motif chemokine 28): listed by NicheNet v1; predicted
CCL5 (C-C motif chemokine 5): listed by NicheNet v1; predicted
CORT (Cortistatin): listed by NicheNet v1; predicted
CXCL10 (C-X-C motif chemokine 10): listed by NicheNet v1; predicted
CXCL11 (C-X-C motif chemokine 11): listed by NicheNet v1; predicted
CXCL12 (Stromal cell-derived factor 1): listed by NicheNet v1; predicted
CXCL13 (C-X-C motif chemokine 13): listed by NicheNet v1; predicted
CXCL16 (C-X-C motif chemokine 16): listed by NicheNet v1; predicted
CXCL2 (C-X-C motif chemokine 2): listed by NicheNet v1; predicted
CXCL3 (C-X-C motif chemokine 3): listed by NicheNet v1; predicted
CXCL5 (C-X-C motif chemokine 5): listed by NicheNet v1; predicted
CXCL6 (C-X-C motif chemokine 6): listed by NicheNet v1; predicted
CXCL9 (C-X-C motif chemokine 9): listed by NicheNet v1; predicted
Coumarin: listed by MetaLinksDB; metabolite binding; score 900
GAL (Galanin peptides): listed by NicheNet v1; predicted
INSL5 (Insulin-like peptide INSL5): listed by NicheNet v1; predicted
Isohumulone A: listed by MetaLinksDB; metabolite binding; score 900
NPY (Pro-neuropeptide Y): listed by NicheNet v1; predicted
PDYN (Proenkephalin-B): listed by NicheNet v1; predicted
PENK (Proenkephalin-A): listed by NicheNet v1; predicted
PF4 (Platelet factor 4): listed by NicheNet v1; predicted
PMCH (Pro-MCH): listed by NicheNet v1; predicted
PNOC (Prepronociceptin): listed by NicheNet v1; predicted
POMC (Pro-opiomelanocortin): listed by NicheNet v1; predicted
PPBP (Platelet basic protein): listed by NicheNet v1; predicted
PPY (Pancreatic polypeptide prohormone): listed by NicheNet v1; predicted
PYY (Peptide YY): listed by NicheNet v1; predicted
Quassin: listed by MetaLinksDB; metabolite binding; score 900
RLN3 (Relaxin-3): listed by NicheNet v1; predicted
SAA1 (Serum amyloid A-1 protein): listed by NicheNet v1; predicted
SST (Somatostatin): listed by NicheNet v1; predicted

Receptor: TAS2R39
Protein name: Taste receptor type 2 member 39